Organism: Mus musculus
Source: miRTarBase
Content: experimentally tested microRNA to target interactions; genes are those of the organism named

Repressed targets with strong evidence (1):
- Rspo3 (R-spondin 3): Immunofluorescence, Immunohistochemistry (IHC), Luciferase reporter assay, Microarray, qRT-PCR, Western blotting (site CAUGAUGCUGCUAUC); PMID 34099046

Weak evidence from HITS-CLIP, PMID 19536157 (1):
- Ptpre (protein tyrosine phosphatase receptor type E)

Weak evidence from HITS-CLIP, PMID 21258322 (2):
2900026A02Rik, Rab11b

Weak evidence from HITS-CLIP, PMID 23142080 (4):
Tspan18, Ms4a6b, Nav1, Ncbp3

Weak evidence from HITS-CLIP, PMID 25083871 (3):
Acer3 Fundc2 Yme1l1

microRNA: mmu-miR-380-5p
